Text mining of the figure suggests these Homo sapiens genes: TSC2, MPI, RHEB

Caption: Amino acids sensing of mTORC1 Rag-Ragulator-dependent mTORC1 activation in response to amino acid. On amino acids stimulation, Rag anchored by Ragulators (MP1/p14/p18) on the lysosome membrane can be activated by an unknown mechanism, and the active Rag complex subsequently recruits mTORC1. On the lysosomal membrane, the mTORC1 is activated by Rheb, whose activity is enhanced by growth factor-mediated suppression of TSC complex. This model nicely explains how amino acids and growth factor signals are coordinated to produce maximal activation of mTORC1 at the lysosome by active Rag and Rheb small GTPases. The dotted or solid line indicates indirect or direct regulation, respectively.
Paper: Spatial regulation of the mTORC1 system in amino acids sensing pathway. Tsukasa Suzuki, et al. Acta Biochim Biophys Sin (Shanghai). 2011 Sep;43(9):671-679. PMC3160786, F2
Pathway figure: Amino acids sensing of mTORC1 Rag-Ragulator-dependent mTORC1 activation in response to amino acid
